Known motif
Organism: Homo sapiens
Source: Lambert2018, tf assessment

Members (1102):
- AHR, AIRE, ALX1, ALX3, ALX4, ANHX, AR, ARGFX, ARID3A, ARID5A, ARID5B, ARNT, ARNT2, ARX, ASCL1, ASCL2, ATF1, ATF2, ATF3, ATF4, ATF5, ATF6, ATF6B, ATF7, ATOH1, ATOH7, BACH1, BACH2, BARHL1, BARHL2, BARX1, BARX2, BATF, BATF3, BBX, BCL11A, BCL11B, BCL6, BCL6B, BHLHA15, BHLHE22, BHLHE23, BHLHE40, BHLHE41, BMAL1, BPTF, BSX, CARF, CDC5L, CDX1
- CDX2, CDX4, CEBPA, CEBPB, CEBPD, CEBPE, CEBPG, CEBPZ, CENPB, CENPBD1P, CIC, CLOCK, CPEB1, CREB1, CREB3, CREB3L1, CREB3L2, CREB3L4, CREB5, CREM, CRX, CTCF, CTCFL, CUX1, CUX2, CXXC1, CXXC5, DBP, DDIT3, DLX1, DLX2, DLX3, DLX4, DLX5, DLX6, DMBX1, DMRT1, DMRT2, DMRT3, DMRTA1, DMRTA2, DMRTC2, DNMT1, DPF1, DPRX, DRGX, DUX1, DUX3, DUX4, DUXA
- E2F1, E2F2, E2F3, E2F4, E2F5, E2F6, E2F7, E2F8, E4F1, EBF1, EBF2, EBF3, EBF4, EGR1, EGR2, EGR3, EGR4, EHF, ELF1, ELF2, ELF3, ELF4, ELF5, ELK1, ELK3, ELK4, EMX1, EMX2, EN1, EN2, EOMES, EPAS1, ERF, ERG, ESR1, ESR2, ESRRA, ESRRB, ESRRG, ESX1, ETS1, ETS2, ETV1, ETV2, ETV3, ETV3L, ETV4, ETV5, ETV6, ETV7
- EVX1, EVX2, FERD3L, FEV, FEZF1, FIGLA, FLI1, FOS, FOSB, FOSL1, FOSL2, FOXA1, FOXA2, FOXA3, FOXB1, FOXC1, FOXC2, FOXD1, FOXD2, FOXD3, FOXD4L4, FOXE1, FOXF1, FOXF2, FOXG1, FOXH1, FOXI1, FOXJ1, FOXJ2, FOXJ3, FOXK1, FOXL1, FOXL2, FOXM1, FOXN1, FOXN2, FOXN3, FOXN4, FOXO1, FOXO3, FOXO4, FOXO6, FOXP1, FOXP2, FOXP3, FOXQ1, FOXR1, FOXR2, GABPA, GATA1
- GATA2, GATA3, GATA4, GATA5, GATA6, GBX1, GBX2, GCM1, GCM2, GFI1, GFI1B, GLI1, GLI2, GLI3, GLI4, GLIS1, GLIS2, GLIS3, GMEB1, GMEB2, GRHL1, GRHL2, GSC, GSC2, GSX1, GSX2, GTF2B, GTF2I, GTF2IRD1, GTF3A, GZF1, HAND1, HAND2, HBP1, HDX, HES1, HES2, HES5, HES6, HES7, HESX1, HEY1, HEY2, HIC1, HIC2, HIF1A, HINFP, HIVEP1, HIVEP2, HLF
- HLX, HMBOX1, HMGA1, HMGA2, HMX1, HMX2, HMX3, HNF1A, HNF1B, HNF4A, HNF4G, HOMEZ, HOXA1, HOXA10, HOXA11, HOXA13, HOXA2, HOXA3, HOXA4, HOXA5, HOXA6, HOXA7, HOXA9, HOXB1, HOXB13, HOXB2, HOXB3, HOXB4, HOXB5, HOXB6, HOXB7, HOXB8, HOXB9, HOXC10, HOXC11, HOXC12, HOXC13, HOXC4, HOXC5, HOXC6, HOXC8, HOXC9, HOXD1, HOXD10, HOXD11, HOXD12, HOXD13, HOXD3, HOXD4, HOXD8
- HOXD9, HSF1, HSF2, HSF4, HSF5, HSFY2, IKZF1, IKZF2, IKZF3, INSM1, IRF1, IRF2, IRF3, IRF4, IRF5, IRF6, IRF7, IRF8, IRF9, IRX1, IRX2, IRX3, IRX4, IRX5, ISL1, ISL2, ISX, JDP2, JUN, JUNB, JUND, KDM2B, KLF1, KLF10, KLF11, KLF12, KLF13, KLF14, KLF15, KLF16, KLF17, KLF2, KLF3, KLF4, KLF5, KLF6, KLF7, KLF8, KLF9, KMT2A
- LBX1, LBX2, LCOR, LCORL, LEF1, LHX1, LHX2, LHX3, LHX4, LHX5, LHX6, LHX8, LHX9, LIN28B, LMX1A, LMX1B, LTF, MAF, MAFA, MAFB, MAFF, MAFG, MAFK, MAX, MAZ, MBD2, MECOM, MECP2, MEF2A, MEF2B, MEF2C, MEF2D, MEIS1, MEIS2, MEIS3, MEOX1, MEOX2, MESP1, MESP2, MGA, MITF, MIXL1, MLX, MLXIPL, MNT, MNX1, MSANTD3, MSC, MSGN1, MSX1
- MSX2, MTERF1, MTF1, MTF2, MXI1, MYB, MYBL1, MYBL2, MYC, MYCN, MYF5, MYF6, MYNN, MYOD1, MYOG, MYRF, MZF1, NANOG, NANOGP8, NEUROD1, NEUROD2, NEUROG1, NEUROG2, NFAT5, NFATC1, NFATC2, NFATC3, NFATC4, NFE2, NFE2L1, NFE2L2, NFE2L3, NFE4, NFIA, NFIB, NFIC, NFIL3, NFIX, NFKB1, NFKB2, NFYA, NFYB, NFYC, NHLH1, NHLH2, NKX1-1, NKX1-2, NKX2-1, NKX2-2, NKX2-3
- NKX2-4, NKX2-5, NKX2-8, NKX3-1, NKX3-2, NKX6-1, NKX6-2, NKX6-3, NOBOX, NOTO, NPAS2, NR0B1, NR1D1, NR1D2, NR1H2, NR1H4, NR1I2, NR1I3, NR2C1, NR2C2, NR2E1, NR2E3, NR2F1, NR2F2, NR2F6, NR3C1, NR3C2, NR4A1, NR4A2, NR4A3, NR5A1, NR5A2, NR6A1, NRF1, NRL, OLIG1, OLIG2, OLIG3, ONECUT1, ONECUT2, ONECUT3, OSR1, OSR2, OTP, OTX1, OTX2, OVOL1, OVOL2, PATZ1, PAX1
- PAX2, PAX3, PAX4, PAX5, PAX6, PAX7, PAX8, PAX9, PBX1, PBX2, PBX3, PBX4, PDX1, PGR, PHF1, PHOX2A, PHOX2B, PITX1, PITX2, PITX3, PKNOX1, PKNOX2, PLAG1, PLAGL1, PLAGL2, POU1F1, POU2AF1, POU2F1, POU2F2, POU2F3, POU3F1, POU3F2, POU3F3, POU3F4, POU4F1, POU4F2, POU4F3, POU5F1, POU5F1B, POU6F1, POU6F2, PPARA, PPARD, PPARG, PRDM1, PRDM12, PRDM14, PRDM15, PRDM4, PRDM6
- PRDM9, PROP1, PROX1, PRRX1, PRRX2, PTF1A, PURA, RARA, RARB, RARG, RAX, RAX2, RBAK, RBPJ, REL, RELA, RELB, REST, RFX1, RFX2, RFX3, RFX4, RFX5, RFX7, RHOXF1, RHOXF2, RORA, RORB, RORC, RREB1, RUNX1, RUNX2, RUNX3, RXRA, RXRB, RXRG, SALL2, SATB1, SCRT1, SCRT2, SETDB1, SHOX, SHOX2, SIX1, SIX2, SIX3, SIX4, SIX5, SIX6, SKOR1
- SKOR2, SMAD1, SMAD3, SMAD4, SMAD5, SMAD9, SNAI1, SNAI2, SNAI3, SOHLH2, SOX1, SOX10, SOX11, SOX12, SOX13, SOX14, SOX15, SOX17, SOX18, SOX2, SOX21, SOX3, SOX30, SOX4, SOX5, SOX6, SOX7, SOX8, SOX9, SP1, SP2, SP3, SP4, SP5, SP7, SP8, SP9, SPDEF, SPI1, SPIB, SPIC, SPZ1, SREBF1, SREBF2, SRF, SRY, STAT1, STAT2, STAT3, STAT4
- STAT5A, STAT5B, STAT6, TAL1, TBP, TBR1, TBX1, TBX15, TBX18, TBX19, TBX2, TBX20, TBX21, TBX22, TBX3, TBX4, TBX5, TBX6, TBXT, TCF12, TCF21, TCF3, TCF4, TCF7, TCF7L1, TCF7L2, TCFL5, TEAD1, TEAD2, TEAD3, TEAD4, TEF, TET1, TFAP2A, TFAP2B, TFAP2C, TFAP2D, TFAP2E, TFAP4, TFCP2, TFCP2L1, TFDP1, TFE3, TFEB, TFEC, TGIF1, TGIF2, TGIF2LX, TGIF2LY, THAP1
- THAP12, THRA, THRB, TIGD1, TLX1, TLX2, TLX3, TOPORS, TP53, TP63, TP73, TRPS1, TWIST1, TWIST2, UBP1, UNCX, USF1, USF2, VAX1, VAX2, VDR, VENTX, VEZF1, VSX1, VSX2, WT1, XBP1, XPA, YBX1, YBX3, YY1, YY2, ZBED1, ZBTB1, ZBTB11, ZBTB12, ZBTB14, ZBTB16, ZBTB18, ZBTB2, ZBTB20, ZBTB22, ZBTB26, ZBTB3, ZBTB32, ZBTB33, ZBTB37, ZBTB4, ZBTB42, ZBTB43
- ZBTB44, ZBTB45, ZBTB48, ZBTB49, ZBTB6, ZBTB7A, ZBTB7B, ZBTB7C, ZEB1, ZFHX2, ZFHX3, ZFP1, ZFP14, ZFP28, ZFP3, ZFP41, ZFP42, ZFP57, ZFP64, ZFP69, ZFP69B, ZFP82, ZFP90, ZFP92, ZFX, ZHX1, ZIC1, ZIC2, ZIC3, ZIC4, ZIC5, ZIK1, ZIM2, ZIM3, ZKSCAN1, ZKSCAN2, ZKSCAN3, ZKSCAN5, ZKSCAN7, ZNF10, ZNF100, ZNF101, ZNF114, ZNF12, ZNF121, ZNF124, ZNF132, ZNF133, ZNF134, ZNF135
- ZNF136, ZNF140, ZNF141, ZNF143, ZNF146, ZNF148, ZNF154, ZNF157, ZNF16, ZNF169, ZNF17, ZNF174, ZNF175, ZNF177, ZNF18, ZNF180, ZNF181, ZNF182, ZNF184, ZNF189, ZNF19, ZNF197, ZNF2, ZNF200, ZNF202, ZNF205, ZNF211, ZNF212, ZNF213, ZNF214, ZNF217, ZNF219, ZNF22, ZNF222, ZNF223, ZNF224, ZNF225, ZNF23, ZNF232, ZNF235, ZNF236, ZNF248, ZNF25, ZNF250, ZNF254, ZNF257, ZNF26, ZNF260, ZNF263, ZNF264
- ZNF266, ZNF267, ZNF273, ZNF274, ZNF276, ZNF28, ZNF280A, ZNF281, ZNF282, ZNF283, ZNF284, ZNF285, ZNF287, ZNF296, ZNF3, ZNF30, ZNF300, ZNF302, ZNF304, ZNF311, ZNF316, ZNF317, ZNF32, ZNF320, ZNF322, ZNF324, ZNF324B, ZNF329, ZNF331, ZNF333, ZNF334, ZNF337, ZNF33A, ZNF33B, ZNF34, ZNF341, ZNF343, ZNF345, ZNF35, ZNF350, ZNF354A, ZNF354B, ZNF354C, ZNF37A, ZNF382, ZNF383, ZNF384, ZNF385D, ZNF394, ZNF396
- ZNF398, ZNF41, ZNF410, ZNF415, ZNF416, ZNF417, ZNF418, ZNF419, ZNF423, ZNF425, ZNF429, ZNF430, ZNF431, ZNF432, ZNF433, ZNF436, ZNF439, ZNF44, ZNF440, ZNF441, ZNF442, ZNF443, ZNF444, ZNF445, ZNF449, ZNF45, ZNF454, ZNF460, ZNF467, ZNF468, ZNF479, ZNF480, ZNF483, ZNF484, ZNF485, ZNF486, ZNF487, ZNF490, ZNF492, ZNF496, ZNF501, ZNF502, ZNF506, ZNF513, ZNF519, ZNF521, ZNF524, ZNF525, ZNF527, ZNF528
- ZNF529, ZNF530, ZNF534, ZNF540, ZNF541, ZNF543, ZNF547, ZNF548, ZNF549, ZNF550, ZNF552, ZNF554, ZNF555, ZNF557, ZNF558, ZNF561, ZNF562, ZNF563, ZNF564, ZNF565, ZNF566, ZNF567, ZNF570, ZNF571, ZNF573, ZNF574, ZNF580, ZNF581, ZNF582, ZNF584, ZNF585A, ZNF586, ZNF587, ZNF589, ZNF594, ZNF595, ZNF596, ZNF597, ZNF605, ZNF610, ZNF611, ZNF613, ZNF614, ZNF615, ZNF616, ZNF619, ZNF620, ZNF621, ZNF626, ZNF627
- ZNF628, ZNF641, ZNF649, ZNF653, ZNF655, ZNF658, ZNF660, ZNF662, ZNF667, ZNF669, ZNF671, ZNF674, ZNF675, ZNF677, ZNF680, ZNF681, ZNF682, ZNF684, ZNF69, ZNF692, ZNF695, ZNF7, ZNF701, ZNF704, ZNF705G, ZNF707, ZNF708, ZNF71, ZNF711, ZNF713, ZNF714, ZNF716, ZNF718, ZNF727, ZNF730, ZNF735, ZNF736, ZNF737, ZNF74, ZNF740, ZNF749, ZNF75A, ZNF75D, ZNF76, ZNF761, ZNF764, ZNF765, ZNF766, ZNF768, ZNF77
- ZNF770, ZNF771, ZNF774, ZNF776, ZNF777, ZNF778, ZNF780A, ZNF782, ZNF783, ZNF784, ZNF785, ZNF786, ZNF787, ZNF789, ZNF79, ZNF790, ZNF791, ZNF792, ZNF793, ZNF799, ZNF8, ZNF805, ZNF808, ZNF81, ZNF816, ZNF821, ZNF823, ZNF84, ZNF846, ZNF85, ZNF860, ZNF875, ZNF879, ZNF880, ZNF883, ZNF891, ZNF90, ZNF93, ZNF98, ZSCAN1, ZSCAN16, ZSCAN22, ZSCAN23, ZSCAN26, ZSCAN29, ZSCAN30, ZSCAN31, ZSCAN4, ZSCAN5A, ZSCAN5C
- ZSCAN9, ZZZ3